Caption: NPG/SPE-based biosensors for electrochemical detection of cholesterol. (A) Preparation of the NPG/SPE test strip and potential hand-held sample detection device. (B) The pathway of the detection strategy used in the biosensor. This figure has been adapted/reproduced from ref. 103 with permission from Elsevier, Copyright 2021
Paper: Nanoporous-based biomaterials in biomedical applications: from fundamentals and biosensing to drug delivery, wound healing, and tissue engineering. Zahra Saadatidizaji, et al. Nanoscale Adv. 2026 Jun 11;8(14). PMC13255030, F2
Pathway figure: Nanoporous-based biomaterials in biomedical applications: from fundamentals and biosensing to drug delivery, wound healing, and tissue engineering
